Organism: Mus musculus
Source: MitoCarta3.0 (Rath et al. 2021, PMID:33174596)

Members (12):
- Cycs (cytochrome c, somatic): (intermembrane space)
- mt-Cytb (cytochrome b, mitochondrial): (inner membrane)
- Sdhd (succinate dehydrogenase complex, subunit D, integral membrane protein): (inner membrane)
- mt-Co1 (cytochrome c oxidase I, mitochondrial): (inner membrane)
- Cyb5b (cytochrome b5 type B): (outer membrane)
- Cyp11b2 (cytochrome P450, family 11, subfamily b, polypeptide 2): (inner membrane)
- Sdhc (succinate dehydrogenase complex, subunit C, integral membrane protein): (inner membrane)
- Cyp27a1 (cytochrome P450, family 27, subfamily a, polypeptide 1): (inner membrane)
- Cyp27b1 (cytochrome P450, family 27, subfamily b, polypeptide 1): (inner membrane)
- Cyc1 (cytochrome c-1): (inner membrane)
- Cyp11a1 (cytochrome P450, family 11, subfamily a, polypeptide 1): (inner membrane)
- Cyp24a1 (cytochrome P450, family 24, subfamily a, polypeptide 1): (inner membrane)

Mitochondrial pathway: Heme-containing proteins
Parent terms: is a Metals and cofactors
